An example of activating crosstalk
XTalkDB: a database of signaling pathway crosstalk. Sarah A. Sam, et al. Nucleic Acids Res. 2017 Jan 4;45(Database issue):D432-D439. PMC5210533, Figure 1

An example of activating crosstalk. (A) The Notch signaling pathway. When the Delta ligand binds to Notch, the Notch intracellular domain (NICD) is cleaved and translocates to the nucleus, where it binds to CSL. The NICD:CSL complex controls the transcription of developmental genes. (B) The TGF-β signaling pathway. The binding of TGF-β to its receptor results in the heterodimerization of SMAD3 and SMAD4 and the subsequent phosphorylation and translocation of the complex to the nucleus. Here, this complex regulates the transcription of genes involved in differentiation. (C) Crosstalk from the Notch signaling pathway to the TGF-β signaling pathway occurs when NICD binds to SMAD3 to further promote complex formation between SMAD3 and SMAD4. After crosstalk, the transcriptional complex includes NICD (not shown in the figure).

Candidate Mus musculus genes, from OCR of the figure and alias matching: Smad3, Smad4, Csl
